Left side:
- nonanoate: CHEBI:32361; formula C9H17O2, charge -1; SMILES CCCCCCCCC(=O)[O-]
- ATP [ATP(4−)]: CHEBI:30616; formula C10H12N5O13P3, charge -4; SMILES Nc1ncnc2c1ncn2[C@@H]1O[C@H](COP(=O)([O-])OP(=O)([O-])OP(=O)([O-])[O-])[C@@H](O)[C@H]1O
- H(+) [hydron]: CHEBI:15378; formula H, charge 1; SMILES [H+]
Right side:
- nonanoyl-AMP [nonanoyl-AMP(1−)]: CHEBI:166985; formula C19H29N5O8P, charge -1; SMILES CCCCCCCCC(=O)OP(=O)([O-])OC[C@H]1O[C@@H](n2cnc3c(N)ncnc32)[C@H](O)[C@@H]1O
- diphosphate [diphosphate(3−)]: CHEBI:33019; formula HO7P2, charge -3; SMILES O=P([O-])([O-])OP(=O)([O-])O
Reaction SMILES (left to right): CCCCCCCCC(=O)[O-].NC1=NC=NC2=C1N=CN2[C@@H]1O[C@H](COP(=O)([O-])OP(=O)([O-])OP(=O)([O-])[O-])[C@@H](O)[C@H]1O.[H+]>>CCCCCCCCC(=O)OP(=O)([O-])OC[C@H]1O[C@@H](N2C=NC3=C2N=CN=C3N)[C@H](O)[C@@H]1O.O=P([O-])([O-])OP(=O)([O-])O
Status: approved, chemically balanced.

Literature: PMID:29863473

These participants make up RHEA:66264: nonanoate + ATP + H(+) = nonanoyl-AMP + diphosphate
Comment: RHEA:66264 part of RHEA:54952
